Automatic matches of the figure's words to Homo sapiens gene names (unchecked): ST3GAL4, TRPM2, PARP1, CA1

Caption: TRPM2-mediated signalling pathways in oxidative stress-induced pancreatic cell death associated with diabetes and acute biliary pancreatitis.(A) STZ-induced cell death in pancreatic β-cells associated with type 1 diabetes. Exposure to STZ induces an increase in the ROS level and PARP-dependent TRPM2 channel activation, leading to cell death in a signalling pathway elucidated mainly based on examining H2O2-induced cell death in INS-1 insulin-secreting cells. Activation of the TRPM2 channel on the cell surface induces Ca2+ influx and intracellular Ca2+ increase, and activation of TRPM2 in the lysosomes results in lysosomal Zn2+ release. Alterations in intracellular Ca2+ and Zn2+ homeostasis lead to apoptosis. (B) Palmitate-induced cell death in pancreatic β-cells associated with type 2 diabetes. Exposure to palmitate triggers activation of NOX for ROS generation. ROS-induced PARP-dependent TRPM2 channel activation in the lysosomes results in lysosomal Zn2+ release, mitochondrial Zn2+ accumulation, recruitment of Drp1 to mitochondrial and Drp1-mediated mitochondrial fission, leading to mitochondrial dysfunction and apoptosis. (C) Bile acid-induced cell death in pancreatic acinar cells associated with acute biliary pancreatitis. Exposure to CDC induces ROS generation and TRPM2 channel activation likely via PARP, leading to intracellular Ca2+ increase and necrotic cell death. Abbreviations: ADPR, ADP-ribose; CDC, chenodeoxycholate; Drp1, dynamin-related protein 1; NOX, NADPH oxidase; PARP, poly(ADPR) polymerase; ROS, reactive oxygen species; STZ, streptozotocin.
Paper: TRPM2 channel-mediated cell death: An important mechanism linking oxidative stress-inducing pathological factors to associated pathological conditions. Philippa Malko, et al. Redox Biol. 2020 Oct;37:101755. PMC7600390, F6
Pathway figure: TRPM2-mediated signalling pathways in oxidative stress-induced pancreatic cell death associated with diabetes and acute biliary pancreatitis.(A) STZ-induced cell death in pancreatic Beta-cells associated with type 1 diabetes
